WRKY_TRANSCRIPTION_FACTOR_FAMILY
Arabidopsis thaliana, PlantGSEA

WRKY Transcription Factor Family

Collection: other

Genes (71):
- WRKY9 (WRKY DNA-binding protein 9)
- WRKY2 (WRKY DNA-binding protein 2)
- TTR1 (Disease resistance protein (TIR-NBS-LRR class))
- WRKY36 (WRKY DNA-binding protein 36)
- WRKY34 (WRKY DNA-binding protein 34)
- WRKY22 (WRKY family transcription factor)
- WRKY4 (WRKY DNA-binding protein 4)
- WRKY69 (WRKY DNA-binding protein 69)
- WRKY29 (WRKY family transcription factor)
- WRKY23 (WRKY DNA-binding protein 23)
- WRKY56 (WRKY DNA-binding protein 56)
- WRKY42 (WRKY family transcription factor)
- WRKY14 (WRKY DNA-binding protein 14)
- WRKY38 (WRKY DNA-binding protein 38)
- WRKY35 (WRKY DNA-binding protein 35)
- WRKY28 (WRKY DNA-binding protein 28)
- WRKY61 (WRKY DNA-binding protein 61)
- WRKY75 (WRKY DNA-binding protein 75)
- WRKY26 (WRKY DNA-binding protein 26)
- WRKY54 (WRKY DNA-binding protein 54)
- WRKY30 (WRKY DNA-binding protein 30)
- WRKY27 (WRKY DNA-binding protein 27)
- WRKY67 (WRKY DNA-binding protein 67)
- WRKY10 (WRKY DNA-binding protein 10)
- WRKY64 (WRKY DNA-binding protein 64)
- ZAP1 (zinc-dependent activator protein-1)
- WRKY31 (WRKY DNA-binding protein 31)
- WRKY33 (WRKY DNA-binding protein 33)
- WRKY24 (WRKY DNA-binding protein 24)
- WRKY46 (WRKY DNA-binding protein 46)
- WRKY3 (WRKY DNA-binding protein 3)
- WRKY72 (WRKY DNA-binding protein 72)
- WRKY43 (WRKY DNA-binding protein 43)
- WRKY25 (WRKY DNA-binding protein 25)
- WRKY47 (WRKY family transcription factor)
- WRKY39 (WRKY DNA-binding protein 39)
- WRKY74 (WRKY DNA-binding protein 74)
- WRKY57 (WRKY DNA-binding protein 57)
- WRKY71 (WRKY DNA-binding protein 71)
- WRKY11 (WRKY DNA-binding protein 11)
- WRKY45 (WRKY DNA-binding protein 45)
- WRKY60 (WRKY DNA-binding protein 60)
- WRKY6 (WRKY family transcription factor)
- WRKY12 (WRKY family transcription factor)
- WRKY65 (WRKY DNA-binding protein 65)
- WRKY55 (WRKY DNA-binding protein 55)
- WRKY20 (WRKY family transcription factor family protein)
- WRKY62 (WRKY DNA-binding protein 62)
- WRKY53 (WRKY family transcription factor)
- WRKY49 (WRKY DNA-binding protein 49)
- WRKY13 (WRKY DNA-binding protein 13)
- ABO3 (ABA overly sensitive mutant 3)
- WRKY40 (WRKY DNA-binding protein 40)
- TTG2 (WRKY family transcription factor family protein)
- WRKY58 (WRKY DNA-binding protein 58)
- WRKY68 (WRKY family transcription factor)
- WRKY50 (WRKY DNA-binding protein 50)
- WRKY21 (WRKY DNA-binding protein 21)
- WRKY17 (WRKY DNA-binding protein 17)
- WRKY51 (WRKY DNA-binding protein 51)
- WRKY18 (WRKY DNA-binding protein 18)
- WRKY32 (WRKY DNA-binding protein 32)
- WRKY70 (WRKY DNA-binding protein 70)
- WRKY19 (protein kinase family protein)
- WRKY8 (WRKY DNA-binding protein 8)
- WRKY48 (WRKY DNA-binding protein 48)
- WRKY66 (WRKY DNA-binding protein 66)
- WRKY59 (WRKY DNA-binding protein 59)
- WRKY41 (WRKY family transcription factor)
- WRKY15 (WRKY DNA-binding protein 15)
- WRKY7 (WRKY DNA-binding protein 7)
